Biotin biosynthesis in Burkholderia pseudomallei (strain 1710b)

Class: Cofactor biosynthesis

Member: 8-amino-7-oxononanoate synthase, gene bioF (BURPS1710b_0573), UniProt Q3JWR6, EC 2.3.1.47
  6-carboxyhexanoyl-[ACP] + L-alanine + H(+) = (8S)-8-amino-7-oxononanoate + holo-[ACP] + CO2 [RHEA:42288]
  Cofactors: pyridoxal 5'-phosphate
  Evidence for the pathway: by sequence model

Sub-pathway: biotin from 7,8-diaminononanoate
Step 1 of 2: ATP-dependent dethiobiotin synthetase BioD, gene bioD (BURPS1710b_0572), UniProt Q3JWR7, EC 6.3.3.3
  (7R,8S)-7,8-diammoniononanoate + CO2 + ATP = (4R,5S)-dethiobiotin + ADP + phosphate + 3 H(+) [RHEA:15805]
  Cofactors: Mg(2+)
  Location: Cytoplasm
  Function: Catalyzes a mechanistically unusual reaction, the ATP-dependent insertion of CO2 between the N7 and N8 nitrogen atoms of 7,8-diaminopelargonic acid (DAPA, also called 7,8-diammoniononanoate) to form a ureido ring.
  Evidence for the pathway: by sequence model
Step 2 of 2: Biotin synthase, gene bioB (BURPS1710b_0570), UniProt Q3JWR8, EC 2.8.1.6
  (4R,5S)-dethiobiotin + (sulfur carrier)-SH + 2 reduced [2Fe-2S]-[ferredoxin] + 2 S-adenosyl-L-methionine = (sulfur carrier)-H + biotin + 2 5'-deoxyadenosine + 2 L-methionine + 2 oxidized [2Fe-2S]-[ferredoxin] [RHEA:22060]
  Cofactors: [4Fe-4S] cluster, [2Fe-2S] cluster
  Evidence for the pathway: by sequence model
